JUNB (JunB proto-oncogene, AP-1 transcription factor subunit)
Homo sapiens, CollecTRI2

Regulator class: DNA-binding transcription factor
Content: signed links from curated resources and from text mining of abstracts (ExTRI2); counts in brackets are statements of an increase or a decrease

Activated targets (134):
- ADCYAP1 (adenylate cyclase activating polypeptide 1): ExTRI2; PMID 19342443
- AKR1B10 (aldo-keto reductase family 1 member B10): ExTRI2; PMID 22329800
- AKT1 (AKT serine/threonine kinase 1): ExTRI2 (4 up, 0 down); PMID 25987255, 24786832
- ATF3 (activating transcription factor 3): ExTRI2; PMID 21841823
- ATF4 (activating transcription factor 4): ExTRI2; PMID 23805861
- BCL2A1 (BCL2 related protein A1): ExTRI2; PMID 35338135
- BGLAP (bone gamma-carboxyglutamate protein): ExTRI2, NTNU Curated; PMID 17308994, 11854297
- BMP6 (bone morphogenetic protein 6): ExTRI2 (3 up, 0 down); PMID 32251709
- CCL2 (C-C motif chemokine ligand 2): ExTRI2, CytReg (2 up, 0 down); PMID 14752027, 22020339, 27666332, 23089279
- CCNA2 (cyclin A2): ExTRI2, NTNU Curated (4 up, 2 down); PMID 12121977, 18391017, 18793152, 20060892
- CCNE1 (cyclin E1): ExTRI2; PMID 36494864
- CCR4 (C-C motif chemokine receptor 4): ExTRI2; PMID 18071306
- CCR7 (C-C motif chemokine receptor 7): ExTRI2; PMID 25961925
- CD38 (CD38 molecule): ExTRI2; PMID 23163821
- CD82 (CD82 molecule): ExTRI2, TRRUST (4 up, 1 down); PMID 15580298, 19666408, 21454613, 23259178
- CD8A (CD8 subunit alpha): ExTRI2; PMID 33758366
- CDH2 (cadherin 2): ExTRI2 (2 up, 0 down); PMID 37119763
- CDH3 (cadherin 3): ExTRI2 (2 up, 0 down); PMID 36468795
- CDKN1A (cyclin dependent kinase inhibitor 1A): ExTRI2, TRRUST, TFactS, NTNU Curated (6 up, 2 down); PMID 10506225, 26217035, 31806366, 25526087
- CDKN2A (cyclin dependent kinase inhibitor 2A): ExTRI2, HTRI, TRRUST, TFactS, GEREDB, NTNU Curated, DoRothEA_A (15 up, 1 down); PMID 19340300, 17370299, 16966326, 10856241, 18628455, 21289643, 25622904, 20060892 and 5 more
- CFL1 (cofilin 1): ExTRI2; PMID 23308222
- CHAC1 (ChaC glutathione specific gamma-glutamylcyclotransferase 1): ExTRI2; PMID 23805861
- COL1A2 (collagen type I alpha 2 chain): ExTRI2, GEREDB (5 up, 0 down); PMID 7876214, 25303440, 19561194, 12384935
- CREM (cAMP responsive element modulator): ExTRI2; PMID 9544985
- CTLA4 (cytotoxic T-lymphocyte associated protein 4): ExTRI2; PMID 30559442
- CTSK (cathepsin K): ExTRI2 (2 up, 0 down); PMID 17897792
- CXCL3 (C-X-C motif chemokine ligand 3): ExTRI2; PMID 16439969, 37179352
- CXCL8 (C-X-C motif chemokine ligand 8): ExTRI2 (4 up, 0 down); PMID 32510596, 37179352, 23163821
- CYP19A1 (cytochrome P450 family 19 subfamily A member 1): ExTRI2 (7 up, 0 down); PMID 21393445, 23652009, 26059638
- DMP1 (dentin matrix acidic phosphoprotein 1): ExTRI2, GEREDB; PMID 15308641, 15601844
- EDN1 (endothelin 1): ExTRI2; PMID 20131241
- EGFR (epidermal growth factor receptor): ExTRI2, TRRUST, DoRothEA_A (3 up, 0 down); PMID 10803405
- FBLN2 (fibulin 2): ExTRI2; PMID 22391036
- FBXO21 (F-box protein 21): ExTRI2; PMID 33450132
- FCGR2B (Fc gamma receptor IIb): ExTRI2; PMID 35392965
- FGF2 (fibroblast growth factor 2): ExTRI2; PMID 30035358
- FLG (filaggrin): ExTRI2; PMID 21289643
- FLT4 (fms related receptor tyrosine kinase 4): ExTRI2 (4 up, 0 down); PMID 32382040
- FN1 (fibronectin 1): ExTRI2 (2 up, 0 down); PMID 22391036, 11854297
- FOS (Fos proto-oncogene, AP-1 transcription factor subunit): ExTRI2, GEREDB (2 up, 0 down); PMID 8934539, 8954114, 20053986
- FOSL1 (FOS like 1, AP-1 transcription factor subunit): ExTRI2; PMID 29326694, 20053986, 11267971
- FSHB (follicle stimulating hormone subunit beta): ExTRI2; PMID 36951304
- GATA3 (GATA binding protein 3): ExTRI2, GEREDB (4 up, 0 down); PMID 17562814, 11283251, 35490426
- GZMB (granzyme B): ExTRI2, NTNU Curated (3 up, 0 down); PMID 21326808, 30183689, 32296416
- HAMP (hepcidin antimicrobial peptide): ExTRI2 (7 up, 0 down); PMID 30269025, 25151311, 37661632
- HCK (HCK proto-oncogene, Src family tyrosine kinase): ExTRI2; PMID 31935288
- HERPUD1 (homocysteine inducible ER protein with ubiquitin like domain 1): ExTRI2; PMID 23805861
- HMOX1 (heme oxygenase 1): ExTRI2, NTNU Curated (5 up, 0 down); PMID 17204476, 20833713, 22495295, 30263806
- ICAM1 (intercellular adhesion molecule 1): ExTRI2 (2 up, 0 down); PMID 35616875, 29104780
- ICOS (inducible T cell costimulator): ExTRI2; PMID 30559442
- IFNG (interferon gamma): ExTRI2 (2 up, 1 down); PMID 24200694, 27053764, 16365389
- IL10 (interleukin 10): ExTRI2, CytReg (4 up, 0 down); PMID 28100679, 15699140, 38054003
- IL11 (interleukin 11): CytReg; PMID 12929935
- IL12B (interleukin 12B): ExTRI2, CytReg, GEREDB (2 up, 2 down); PMID 20221401, 26109639
- IL1A (interleukin 1 alpha): ExTRI2; PMID 8884985
- IL1B (interleukin 1 beta): ExTRI2, TRRUST; PMID 11306276, 25472994
- IL2 (interleukin 2): ExTRI2, CytReg, GEREDB, NTNU Curated (7 up, 3 down); PMID 18769450, 7989759, 18424718, 11385624, 10683516, 31285535, 11685114, 9203408 and 1 more
- IL23R (interleukin 23 receptor): ExTRI2; PMID 28555647
- IL27 (interleukin 27): CytReg; PMID 21482740
- IL2RA (interleukin 2 receptor subunit alpha): ExTRI2 (2 up, 0 down); PMID 33470914, 31285535
- IL31 (interleukin 31): ExTRI2, CytReg (6 up, 0 down); PMID 25595785
- IL4 (interleukin 4): ExTRI2, TRRUST, TFactS, SIGNOR, CytReg (19 up, 3 down); PMID 21799768, 9889198, 25861992, 21454593, 26338700, 17404269, 12456639, 33470914 and 6 more
- IL5 (interleukin 5): ExTRI2, TFactS, CytReg (2 up, 0 down); PMID 11509003, 25861992, 12456639
- IL6R (interleukin 6 receptor): ExTRI2; PMID 25501661
- IL9 (interleukin 9): ExTRI2 (2 up, 0 down); PMID 31451674
- ITGB3 (integrin subunit beta 3): ExTRI2 (2 up, 0 down); PMID 22391036, 28096474
- ITGB6 (integrin subunit beta 6): ExTRI2 (2 up, 0 down); PMID 29274289
- IVL (involucrin): ExTRI2, TRRUST, TFactS, GEREDB, NTNU Curated, DoRothEA_A (4 up, 0 down); PMID 15790882, 7759510, 21966511, 17882273
- JUND (JunD proto-oncogene, AP-1 transcription factor subunit): ExTRI2 (2 up, 0 down); PMID 21393445
- LIF (LIF interleukin 6 family cytokine): ExTRI2; PMID 8464240
- LOX (lysyl oxidase): ExTRI2; PMID 35616875
- LOXL2 (lysyl oxidase like 2): ExTRI2; PMID 35616875
- LOXL4 (lysyl oxidase like 4): ExTRI2; PMID 23572561
- MCL1 (MCL1 apoptosis regulator, BCL2 family member): ExTRI2; PMID 35338135
- MIR135B (microRNA 135b): ExTRI2 (2 up, 0 down); PMID 24631529
- MIR494 (microRNA 494): ExTRI2 (2 up, 0 down); PMID 31167152
- MMP1 (matrix metallopeptidase 1): ExTRI2, GEREDB (4 up, 0 down); PMID 9178763, 11267971
- MMP13 (matrix metallopeptidase 13): ExTRI2, NTNU Curated (10 up, 2 down); PMID 15084595, 17158955, 27751807, 10967546, 12064845, 36260652
- MMP14 (matrix metallopeptidase 14): ExTRI2; PMID 29899166
- MMP19 (matrix metallopeptidase 19): ExTRI2; PMID 29899166
- MMP2 (matrix metallopeptidase 2): ExTRI2, HTRI, NTNU Curated (4 up, 0 down); PMID 19944019, 16699069, 19289495, 22020339, 12371906, 29899166, 16258061
- MMP9 (matrix metallopeptidase 9): ExTRI2, GEREDB, NTNU Curated (6 up, 3 down); PMID 20816750, 18976709, 22020339, 22252121, 34282521, 28423685, 10022836, 11267971 and 1 more
- MYB (MYB proto-oncogene, transcription factor): ExTRI2; PMID 1527086
- MYL12B (myosin light chain 12B): ExTRI2 (2 up, 0 down); PMID 23308222
- MYL2 (myosin light chain 2): GEREDB; PMID 11269656
- MYL9 (myosin light chain 9): ExTRI2, NTNU Curated; PMID 20551518, 24014830
- MYOF (myoferlin): ExTRI2; PMID 36827461
- NFATC1 (nuclear factor of activated T cells 1): ExTRI2; PMID 25435425
- NFIX (nuclear factor I X): ExTRI2; PMID 30266829
- NGF (nerve growth factor): ExTRI2; PMID 10704488
- NOS3 (nitric oxide synthase 3): ExTRI2, GEREDB (3 up, 0 down); PMID 20371606
- NOX1 (NADPH oxidase 1): ExTRI2, GEREDB, NTNU Curated (3 up, 0 down); PMID 18638447
- NPY (neuropeptide Y): ExTRI2; PMID 11277982
- NQO1 (NAD(P)H quinone dehydrogenase 1): ExTRI2, TRRUST, GEREDB, NTNU Curated (2 up, 0 down); PMID 11035254
- NTRK2 (neurotrophic receptor tyrosine kinase 2): ExTRI2; PMID 7637593
- PENK (proenkephalin): ExTRI2 (2 up, 2 down); PMID 1719551, 1491720, 10762717
- PES1 (pescadillo ribosomal biogenesis factor 1): ExTRI2, NTNU Curated (2 up, 0 down); PMID 22860098
- PGF (placental growth factor): ExTRI2; PMID 20351105
- POMC (proopiomelanocortin): ExTRI2; PMID 11325519
- PPARD (peroxisome proliferator activated receptor delta): ExTRI2; PMID 17637826
- PPID (peptidylprolyl isomerase D): ExTRI2 (2 up, 0 down); PMID 22681779
- PPP1R12A (protein phosphatase 1 regulatory subunit 12A): ExTRI2; PMID 23308222
- PRDX1 (peroxiredoxin 1): ExTRI2; PMID 19941984
- PRL (prolactin): ExTRI2, GEREDB (4 up, 0 down); PMID 7796933, 7648371, 8065334, 11606769
- PROK2 (prokineticin 2): ExTRI2; PMID 34282521
- PTGS2 (prostaglandin-endoperoxide synthase 2): HTRI, TRRUST, DoRothEA_A (2 up, 0 down); PMID 9620167
- RB1 (RB transcriptional corepressor 1): ExTRI2; PMID 18628455
- RELB (RELB proto-oncogene, NF-kB subunit): ExTRI2; PMID 17446175
- ROCK1 (Rho associated coiled-coil containing protein kinase 1): NTNU Curated; PMID 23308222
- RORA (RAR related orphan receptor A): ExTRI2; PMID 29234109
- RORC (RAR related orphan receptor C): ExTRI2; PMID 28555647
- S100A2 (S100 calcium binding protein A2): ExTRI2, NTNU Curated (2 up, 0 down); PMID 22747445
- SACK1A (scaffolding CK1 anchoring protein A): ExTRI2; PMID 31527715
- SEMA3A (semaphorin 3A): ExTRI2; PMID 31945349
- SERPINE1 (serpin family E member 1): ExTRI2, NTNU Curated (3 up, 0 down); PMID 20351105, 22926518, 7876214, 9125213
- SGK1 (serum/glucocorticoid regulated kinase 1): ExTRI2; PMID 26942879
- SLIT2 (slit guidance ligand 2): ExTRI2 (2 up, 0 down); PMID 37707834
- SNAI1 (snail family transcriptional repressor 1): ExTRI2 (2 up, 0 down); PMID 29899166, 32951448
- SNAI2 (snail family transcriptional repressor 2): ExTRI2; PMID 35616875
- SPP1 (secreted phosphoprotein 1): ExTRI2 (2 up, 0 down); PMID 18156195, 11854297
- TBX3 (T-box transcription factor 3): ExTRI2; PMID 24025717, 20942798
- TH (tyrosine hydroxylase): ExTRI2, TFactS (2 up, 0 down); PMID 10657527, 9038229
- TIMP1 (TIMP metallopeptidase inhibitor 1): ExTRI2, TFactS; PMID 15240007
- TNF (tumor necrosis factor): ExTRI2, CytReg (5 up, 0 down); PMID 20221401, 37560208, 15061350, 17325372
- TNFRSF8 (TNF receptor superfamily member 8): ExTRI2, NTNU Curated (19 up, 0 down); PMID 12875982, 15920551, 17965727, 25145835, 14747844, 22107829, 16982741, 15251128 and 2 more
- TNFSF14 (TNF superfamily member 14): ExTRI2 (3 up, 0 down); PMID 35292636, 36450708
- TPSAB1 (tryptase alpha/beta 1): ExTRI2; PMID 16730810
- TWIST1 (twist family bHLH transcription factor 1): ExTRI2; PMID 29899166
- UCP2 (uncoupling protein 2): ExTRI2; PMID 33162463
- VCAM1 (vascular cell adhesion molecule 1): ExTRI2 (3 up, 0 down); PMID 19193201, 35616875
- VEGFA (vascular endothelial growth factor A): ExTRI2, NTNU Curated (14 up, 0 down); PMID 17341624, 20056077, 24136993, 31543939, 17255940, 32945523, 28096474
- VGF (VGF nerve growth factor inducible): TFactS, NTNU Curated; PMID 9297634
- XBP1 (X-box binding protein 1): ExTRI2 (2 up, 0 down); PMID 24786832, 29499909
- ZFP36 (ZFP36 zinc finger CCCH-type): ExTRI2, GEREDB; PMID 7682301, 32248342

Repressed targets (54):
- ALB (albumin): ExTRI2, GEREDB (0 up, 2 down); PMID 1417179
- PNPLA2 (patatin like domain 2, triacylglycerol lipase): ExTRI2; PMID 21540289
- DDX11 (DEAD/H-box helicase 11): ExTRI2; PMID 22710716
- MYOD1 (myogenic differentiation 1): ExTRI2; PMID 8264634
- TNFSF10 (TNF superfamily member 10): ExTRI2; PMID 35338135
- SOX6 (SRY-box transcription factor 6): ExTRI2 (0 up, 2 down); PMID 21177286
- FASLG (Fas ligand): ExTRI2; PMID 35338135
- MYOG (myogenin): ExTRI2 (0 up, 2 down); PMID 12055092, 8264634
- CAT (catalase): ExTRI2 (1 up, 1 down); PMID 27591797, 10217407
- IL13 (interleukin 13): CytReg, GEREDB; PMID 25861992, 12956740
- NOS2 (nitric oxide synthase 2): ExTRI2, GEREDB (1 up, 3 down); PMID 18716665, 12770614, 22734893
- ID2 (inhibitor of DNA binding 2): ExTRI2 (0 up, 2 down); PMID 22391036
- LAMB1 (laminin subunit beta 1): ExTRI2; PMID 1581607
- SQSTM1 (sequestosome 1): ExTRI2 (1 up, 1 down); PMID 25501661, 33675820
- CSF3 (colony stimulating factor 3): ExTRI2 (0 up, 2 down); PMID 18641637, 21339212
- PDGFRB (platelet derived growth factor receptor beta): ExTRI2 (1 up, 1 down); PMID 23064464, 23135783, 24750504, 25961698, 36045346
- PLAU (plasminogen activator, urokinase): ExTRI2, NTNU Curated (2 up, 3 down); PMID 15558021, 21734448, 10022836, 12957355
- HRK (harakiri, BCL2 interacting protein): ExTRI2; PMID 19629134
- BCL2L11 (BCL2 like 11): ExTRI2; PMID 35837408
- CYP11B2 (cytochrome P450 family 11 subfamily B member 2): ExTRI2, NTNU Curated (0 up, 5 down); PMID 16461926, 17215072
- MTOR (mechanistic target of rapamycin kinase): ExTRI2; PMID 29499909
- CCND1 (cyclin D1): ExTRI2, NTNU Curated (5 up, 8 down); PMID 10790372, 11402335, 15706412, 20200942, 24780198, 16248432, 21135252, 15936839 and 3 more
- LORICRIN (loricrin cornified envelope precursor protein): TRRUST, GEREDB; PMID 12200429
- FOXO1 (forkhead box O1): ExTRI2 (0 up, 2 down); PMID 24631529, 30674954
- EFNB1 (ephrin B1): ExTRI2 (1 up, 2 down); PMID 19193201
- LIPE (lipase E, hormone sensitive type): ExTRI2; PMID 21540289
- BCL2 (BCL2 apoptosis regulator): ExTRI2; PMID 24786832
- PTH1R (parathyroid hormone 1 receptor): ExTRI2 (0 up, 3 down); PMID 19193201
- AANAT (aralkylamine N-acetyltransferase): ExTRI2; PMID 16887909
- CKM (creatine kinase, M-type): ExTRI2; PMID 1313772
- BCL2L1 (BCL2 like 1): ExTRI2; PMID 10738968
- SOX10 (SRY-box transcription factor 10): ExTRI2; PMID 21203491
- FOXP3 (forkhead box P3): ExTRI2, NTNU Curated (7 up, 1 down); PMID 21371435, 29234109
- STAT3 (signal transducer and activator of transcription 3): ExTRI2; PMID 32382040
- CD274 (CD274 molecule): ExTRI2; PMID 38038129
- MMP3 (matrix metallopeptidase 3): ExTRI2, NTNU Curated; PMID 23608488, 11463830
- APOC3 (apolipoprotein C3): ExTRI2, GEREDB (0 up, 2 down); PMID 9760243
- CDK4 (cyclin dependent kinase 4): ExTRI2; PMID 21289643
- RUNX2 (RUNX family transcription factor 2): ExTRI2, GEREDB (2 up, 1 down); PMID 12370805, 23553732
- IL3 (interleukin 3): TRRUST, TFactS, CytReg (1 up, 1 down); PMID 8704203, 8228815
- RAET1E (retinoic acid early transcript 1E): ExTRI2 (0 up, 3 down); PMID 16365389
- MYD88 (MYD88 innate immune signal transduction adaptor): ExTRI2; PMID 31644908
- IRF8 (interferon regulatory factor 8): ExTRI2; PMID 28824171
- TGFB2 (transforming growth factor beta 2): ExTRI2; PMID 36494864
- PAOX (polyamine oxidase): ExTRI2; PMID 24722210
- MYC (MYC proto-oncogene, bHLH transcription factor): ExTRI2 (0 up, 2 down); PMID 21135252
- NTN1 (netrin 1): ExTRI2 (0 up, 2 down); PMID 37707834
- CD68 (CD68 molecule): ExTRI2, TFactS; PMID 12522006
- IL6 (interleukin 6): ExTRI2, TFactS, CytReg (3 up, 9 down); PMID 11337499, 19918056, 20221401, 26799482, 26109639, 21339212, 26739431, 17325372
- ERN1 (endoplasmic reticulum to nucleus signaling 1): ExTRI2, NTNU Curated (2 up, 1 down); PMID 24853417, 32845084
- MITF (melanocyte inducing transcription factor): ExTRI2; PMID 21203491
- JUN (Jun proto-oncogene, AP-1 transcription factor subunit): ExTRI2, TFactS, NTNU Curated (1 up, 9 down); PMID 1373300, 15335815, 12225874, 1336108, 2513128, 8383624, 1581607, 1448082
- APOM (apolipoprotein M): ExTRI2, TRRUST, NTNU Curated (0 up, 3 down); PMID 21454713, 34006168
- IGF1 (insulin like growth factor 1): ExTRI2; PMID 34469740

Targets with no sign in the literature, given a positive sign by the database's default rules (41):
- PLAUR (plasminogen activator, urokinase receptor): TFactS
- LCN2 (lipocalin 2): ExTRI2; PMID 16439969
- VIP (vasoactive intestinal peptide): TFactS
- CGA (glycoprotein hormones, alpha polypeptide): TFactS
- TRIM63 (tripartite motif containing 63): ExTRI2; PMID 20921137
- TAGLN (transgelin): ExTRI2; PMID 23308222
- FBXO32 (F-box protein 32): ExTRI2; PMID 20921137
- FKBP4 (FKBP prolyl isomerase 4): ExTRI2; PMID 22681779
- FGF7 (fibroblast growth factor 7): ExTRI2; PMID 12213591
- CCL5 (C-C motif chemokine ligand 5): NTNU Curated; PMID 19828633
- GTF2E1 (general transcription factor IIE subunit 1): ExTRI2; PMID 24885447
- KLF10 (KLF transcription factor 10): ExTRI2; PMID 33555508
- CSF2 (colony stimulating factor 2): ExTRI2; PMID 16439969, 12213591
- MYH14 (myosin heavy chain 14): ExTRI2; PMID 23308222
- MIR203A (microRNA 203a): ExTRI2; PMID 19759552
- TAC1 (tachykinin precursor 1): ExTRI2; PMID 9429659
- GRN (granulin precursor): ExTRI2; PMID 24793792
- CLU (clusterin): ExTRI2, HTRI, TRRUST, NTNU Curated, DoRothEA_A; PMID 10406964
- SFTPD (surfactant protein D): TRRUST, TFactS; PMID 10915785
- STAR (steroidogenic acute regulatory protein): ExTRI2; PMID 14673133
- DCN (decorin): ExTRI2, TFactS, NTNU Curated; PMID 8798756
- CBFB (core-binding factor subunit beta): ExTRI2; PMID 17158955
- GCM1 (GCM transcription factor 1): ExTRI2; PMID 19289495
- JUNB (JunB proto-oncogene, AP-1 transcription factor subunit): NTNU Curated; PMID 21088499
- NR3C1 (nuclear receptor subfamily 3 group C member 1): ExTRI2; PMID 21559668
- HES1 (hes family bHLH transcription factor 1): ExTRI2; PMID 19345332
- DNAJB4 (DnaJ heat shock protein family (Hsp40) member B4): ExTRI2, HTRI; PMID 17510411
- SMAD4 (SMAD family member 4): TRRUST, TFactS; PMID 11854297
- GNRHR (gonadotropin releasing hormone receptor): ExTRI2; PMID 9627120
- S100A14 (S100 calcium binding protein A14): ExTRI2; PMID 24107296
- MMP10 (matrix metallopeptidase 10): ExTRI2; PMID 22926518
- TGM1 (transglutaminase 1): TFactS
- DHPS (deoxyhypusine synthase): ExTRI2; PMID 9666110
- LHX8 (LIM homeobox 8): TFactS
- ACTA1 (actin alpha 1, skeletal muscle): ExTRI2; PMID 23308222
- HBB (hemoglobin subunit beta): ExTRI2; PMID 18243120
- MDM2 (MDM2 proto-oncogene): ExTRI2; PMID 19638633
- FERMT1 (FERM domain containing kindlin 1): ExTRI2; PMID 27725201
- AQP2 (aquaporin 2): ExTRI2; PMID 28298358, 34308668
- IL12RB2 (interleukin 12 receptor subunit beta 2): ExTRI2; PMID 26552659
- SLC8A1 (solute carrier family 8 member A1): ExTRI2, NTNU Curated; PMID 19945464
